Lipopolysaccharide Biosynthesis / Recycling in Acetobacter fabarum
Subsystem of Ankrah2021 - Genome scale metabolic model of Drosophila gut microbe Acetobacter fabarum (BioModels MODEL2002040002), a genome-scale metabolic model of Acetobacter fabarum. It holds 7 reactions and 2 genes.

1. UDP-sugar hydrolase, EC 3.6.1.54
   H2O + UDP-2,3-bis(3-hydroxytetradecanoyl)glucosamine => 2 H+ + 2,3-Bis(3-hydroxytetradecanoyl)-beta-D-glucosaminyl 1-phosphate + UMP  (cytoplasm)

2. 3-deoxy-manno-octulosonate-8-phosphatase, EC 3.1.3.45
   H2O + 3-Deoxy-D-manno-octulosonate 8-phosphate => 3-Deoxy-D-manno-2-octulosonate + Phosphate  (cytoplasm)

3. D-glycero-D-manno-hepose 1-phosphate adenyltransferase, EC 2.7.7.70
   ATP + D-Glycero-D-manno-heptose 1-phosphate + H+ => ADP-D-glycero-D-manno-heptose + Diphosphate  (cytoplasm)
   Genes: HK20_02395

4. D-glycero-D-manno-heptose 7-phosphate kinase, EC 2.7.7.70
   ATP + D-Glycero-D-manno-heptose 7-phosphate => ADP + D-Glycero-D-manno-heptose 1,7-bisphosphate + H+  (cytoplasm)
   Genes: HK20_02395

5. Core oligosaccharide lipid A transport via ABC system (periplasm)
   ATP [cytoplasm] + core oligosaccharide lipid A [cytoplasm] + H2O [cytoplasm] => ADP [cytoplasm] + core oligosaccharide lipid A [periplasm] + H+ [cytoplasm] + Phosphate [cytoplasm]
   Genes: HK20_08640

6. Lipid (cold) A transport via ABC system (periplasm)
   ATP [cytoplasm] + H2O [cytoplasm] + cold adapted KDO(2)-lipid (A) [cytoplasm] => ADP [cytoplasm] + H+ [cytoplasm] + cold adapted KDO(2)-lipid (A) [periplasm] + Phosphate [cytoplasm]
   Genes: HK20_08640

7. Lipid A transport via ABC system (periplasm)
   ATP [cytoplasm] + H2O [cytoplasm] + KDO(2)-lipid (A) [cytoplasm] => ADP [cytoplasm] + H+ [cytoplasm] + KDO(2)-lipid (A) [periplasm] + Phosphate [cytoplasm]
   Genes: HK20_08640